Compound: Levanbiose
KEGG compound C01725

Properties
Formula: C12H22O11
Exact mass: 342.1162
Mol weight: 342.30

Reactions
Levan + H2O <=> Levan + Levanbiose (R10784, EC 3.2.1.64)
Levan <=> Levanbiose (R11311, EC 3.2.1.65)

Pathways
Starch and sucrose metabolism (map00500)

Cross-references
CAS: 17669-60-2
PubChem: 4862
ChEBI: 6435
PDB-CCD: LBS[PDBj]
J-GLOBAL: J547.924J
